Relations of Homo sapiens SH3GL2 in PhosphoSitePlus, through Pathway Commons

SH3GL2 has its phosphorylation controlled by ROCK2 [PMID 16164598].